olvanil
organism not stated, Comparative Toxicogenomics Database, MeSH C054256

Olvanil results in increased activity of protein:
- TRPV1 (PMID 19931602)

Interactions in context:
- olvanil binds to and results in increased activity of TRPV1 protein (PMID 16678970, 21981454)
